MNXR135705: 2-acyl-glycerophospho-glycerol acyltransferase (n-C14:0)

Reaction: diphosphate (MNXM11) + Phosphatidylglycerol ditetradecanoyl (MNXM145672) + AMP (MNXM728294) = 2-Acyl-sn-glycero-3-phosphoglycerol tetradecanoyl (MNXM146503) + tetradecanoate (MNXM314) + ATP (MNXM3)
Not balanced or not checked.
EC numbers: 2.3.1.40 (acyl-[acyl-carrier-protein]--phospholipid O-acyltransferase)

The same reaction in each source database:
- ModelSEED rxn07961 (2-acyl-glycerophospho-glycerol acyltransferase (n-C14:0); 2AGPGAT140): ATP + Myristic acid + 2-Acyl-sn-glycero-3-phosphoglycerol tetradecanoyl = PPi + AMP + H+ + Phosphatidylglycerol ditetradecanoyl
